pyranoprofen
Mus musculus, Comparative Toxicogenomics Database, MeSH C043940

Interactions in context:
- BDKRB2 protein affects the reaction [pyranoprofen inhibits the reaction [KNG1 protein affects the transport of and affects the localization of Calcium]] (PMID 16473424)
- B 4162 inhibits the reaction [pyranoprofen inhibits the reaction [KNG1 protein affects the transport of and affects the localization of Calcium]] (PMID 16473424)
- pyranoprofen inhibits the reaction [KNG1 protein affects the transport of and affects the localization of Calcium] (PMID 16473424)

Effects on cell and tissue processes:
- B 4162 inhibits the reaction [pyranoprofen inhibits the reaction [KNG1 protein affects calcium-mediated signaling]], in Ganglia, Spinal, Cells, Cultured (PMID 16473424)
- BDKRB2 protein affects the reaction [pyranoprofen inhibits the reaction [KNG1 protein affects calcium-mediated signaling]], in Ganglia, Spinal, Cells, Cultured (PMID 16473424)
- pyranoprofen inhibits the reaction [KNG1 protein affects calcium-mediated signaling], in Ganglia, Spinal, Cells, Cultured (PMID 16473424)
